# RAMP2
Organism: Homo sapiens
Protein name: Receptor activity-modifying protein 2

Ligands in cell-cell communication lists:
- ADM (Pro-adrenomedullin): listed by CellTalkDB, Cellinker (via LIANA), ConnectomeDB2025, EMBRACE (via LIANA), Guide to Pharmacology (via LIANA), HPMR (via LIANA), LIANA consensus, LRdb, NicheNet v1, NicheNet v2, OmniPath ligrecextra, Qiao 2014, Ramilowski 2015, Raredon 2019, connectomeDB2020, iTALK; secreted ligand; literature supported; stimulation; Vasoactive; PMID 9620797, 10342881, 12565884, 15692146, 30139742, 11693189, 32296767
- CALCA (Calcitonin gene-related peptide 1): listed by Baccin 2019 (via LIANA), CellTalkDB, Cellinker (via LIANA), ConnectomeDB2025, EMBRACE (via LIANA), Guide to Pharmacology (via LIANA), LRdb, NicheNet v1, NicheNet v2, OmniPath ligrecextra, Qiao 2014, Ramilowski 2015, connectomeDB2020, iTALK; secreted ligand; literature supported; predicted; stimulation; PMID 16531504, 35324283, 11033437, 30139742, 9620797, 14722252, 12565884, 15692146
- IAPP (Islet amyloid polypeptide): listed by Baccin 2019 (via LIANA), CellTalkDB, Cellinker (via LIANA), Guide to Pharmacology (via LIANA), LIANA consensus, LRdb, NicheNet v1, NicheNet v2, OmniPath ligrecextra, Qiao 2014, Ramilowski 2015, connectomeDB2020, iTALK; secreted ligand; literature supported; predicted; stimulation; PMID 16531504, 24169554
- ADM2 (Protein ADM2): listed by CellTalkDB, Cellinker (via LIANA), ConnectomeDB2025, Guide to Pharmacology (via LIANA), LIANA consensus, LRdb, NicheNet v1, NicheNet v2, OmniPath ligrecextra, connectomeDB2020; secreted ligand; predicted; stimulation; PMID 32196115, 30139743, 30139742, 21658025, 20596793, 29059473
- CALCB (Calcitonin gene-related peptide 2): listed by Baccin 2019 (via LIANA), CellTalkDB, EMBRACE (via LIANA), Guide to Pharmacology (via LIANA), LIANA consensus, LRdb, NicheNet v1, NicheNet v2, OmniPath ligrecextra; predicted; stimulation; PMID 26423127, 9620797, 11693189, 16531504
- CGA (Glycoprotein hormones alpha chain): listed by CellTalkDB, LIANA consensus, LRdb, NicheNet v1, NicheNet v2, OmniPath ligrecextra; predicted; PMID 32196115
- FSHB (Follitropin subunit beta): listed by CellTalkDB, LIANA consensus, LRdb, NicheNet v1, NicheNet v2, OmniPath ligrecextra; predicted; PMID 32196115
- GHRH (Somatoliberin): listed by CellTalkDB, LIANA consensus, LRdb, NicheNet v1, NicheNet v2, OmniPath ligrecextra; predicted; PMID 32196115
- INSL3 (Insulin-like 3): listed by CellTalkDB, LIANA consensus, LRdb, NicheNet v1, NicheNet v2, OmniPath ligrecextra; predicted; PMID 32196115
- LHB (Lutropin subunit beta): listed by CellTalkDB, LIANA consensus, LRdb, NicheNet v1, NicheNet v2, OmniPath ligrecextra; predicted; PMID 32196115
- NPS (Neuropeptide S): listed by CellTalkDB, LIANA consensus, LRdb, NicheNet v1, NicheNet v2, OmniPath ligrecextra; predicted; PMID 32196115
- PTH (Parathyroid hormone): listed by CellTalkDB, LIANA consensus, LRdb, NicheNet v1, NicheNet v2, OmniPath ligrecextra; predicted; PMID 32196115
- PTH2 (Tuberoinfundibular peptide of 39 residues): listed by CellTalkDB, LIANA consensus, LRdb, NicheNet v1, NicheNet v2, OmniPath ligrecextra; predicted; PMID 32196115
- PTHLH (Parathyroid hormone-related protein): listed by CellTalkDB, LIANA consensus, LRdb, NicheNet v1, NicheNet v2, OmniPath ligrecextra; predicted; PMID 32196115
- SCT (Secretin): listed by CellTalkDB, LIANA consensus, LRdb, NicheNet v1, NicheNet v2, OmniPath ligrecextra; predicted; PMID 32196115
- TSHB (Thyrotropin subunit beta): listed by CellTalkDB, LIANA consensus, LRdb, NicheNet v1, NicheNet v2, OmniPath ligrecextra; predicted; PMID 32196115
- ADCYAP1 (Pituitary adenylate cyclase-activating polypeptide): listed by CellTalkDB, LIANA consensus, LRdb, NicheNet v1, OmniPath ligrecextra; predicted; PMID 23745705
- AVP (Vasopressin-neurophysin 2-copeptin): listed by CellTalkDB, LIANA consensus, LRdb, NicheNet v1, OmniPath ligrecextra; predicted; PMID 32196115
- CRH (Corticotropin-releasing hormone): listed by CellTalkDB, LIANA consensus, LRdb, NicheNet v1, OmniPath ligrecextra; predicted; PMID 32196115
- GCG (Pro-glucagon): listed by CellTalkDB, LIANA consensus, LRdb, NicheNet v1, OmniPath ligrecextra; predicted; PMID 32196115
- GIP (Gastric inhibitory polypeptide): listed by CellTalkDB, LIANA consensus, LRdb, NicheNet v1, OmniPath ligrecextra; predicted; PMID 32196115
- POMC (Pro-opiomelanocortin): listed by CellTalkDB, LIANA consensus, LRdb, NicheNet v1, OmniPath ligrecextra; predicted; PMID 32196115
- RLN2 (Prorelaxin H2): listed by CellTalkDB, LIANA consensus, LRdb, NicheNet v1, OmniPath ligrecextra; predicted; PMID 32196115
- RLN3 (Relaxin-3): listed by CellTalkDB, LIANA consensus, LRdb, NicheNet v1, OmniPath ligrecextra; predicted; PMID 32196115
- VIP (VIP peptides): listed by CellTalkDB, LIANA consensus, LRdb, NicheNet v1, OmniPath ligrecextra; predicted; PMID 23745705
- DCLK3 (Serine/threonine-protein kinase DCLK3): listed by Cellinker (via LIANA)
- RLN1 (Prorelaxin H1): listed by NicheNet v1; predicted